Neptunizhulide A, Neptunizhulide B, Neptunizhulide C, Neptunizhulide D and 2 more biosynthetic gene cluster from Paraneptunicella aestuarii (MIBiG BGC0003321)

Organism: Paraneptunicella aestuarii (NCBI taxon 2831148)
Biosynthetic class: PKS, Type I; NRPS, Type I (release by claisen condensation)
Locus: CP074570, positions 2557553-2646202. Evidence linking the locus to the compound: Correlation of genomic and metabolomic data [doi:10.1021/acs.orglett.4c03801]
Annotation: completeness unknown, quality questionable.

Compounds
- Neptunizhulide A: C26H33NO8, 487.2206 Da; SMILES O[C@H]1CO[C@@](/C=C/[C@@H](O)[C@@H](OC2=O)C/C=C/[C@@H](O)[C@H](O)/C(C)=C\C3=NC(/C=C/C(C)=C\2)=CO3)(C)C1; structure evidence: Mass spectrometry [doi:10.1021/acs.orglett.4c03801]
- Neptunizhulide B: C26H33NO8, 487.2206 Da; SMILES O[C@H]1CO[C@](/C=C/[C@@H](O)[C@@H](OC2=O)C/C=C/[C@@H](O)[C@H](O)/C(C)=C\C3=NC(/C=C/C(C)=C\2)=CO3)(C)C1; structure evidence: Mass spectrometry [doi:10.1021/acs.orglett.4c03801]
- Neptunizhulide C: C26H33NO7, 471.2256 Da; SMILES O[C@H]1CO[C@@](/C=C/[C@@H](O)[C@@H](OC2=O)C/C=C/[C@H](O)C/C(C)=C\C3=NC(/C=C/C(C)=C\2)=CO3)(C)C1; structure evidence: Mass spectrometry [doi:10.1021/acs.orglett.4c03801]
- Neptunizhulide D: C26H33NO7, 471.2256 Da; SMILES O[C@H]1CO[C@](/C=C/[C@@H](O)[C@@H](OC2=O)C/C=C/[C@H](O)C/C(C)=C\C3=NC(/C=C/C(C)=C\2)=CO3)(C)C1; structure evidence: Mass spectrometry [doi:10.1021/acs.orglett.4c03801]
- Neptunizhulide E: C26H33NO8, 487.2206 Da; SMILES O[C@@H]([C@@H](OC1=O)C/C=C/[C@@H](O)[C@H](O)/C(C)=C\C2=NC(/C=C/C(C)=C\1)=CO2)/C=C/C(C[C@@H](O)CO)=C; structure evidence: Mass spectrometry [doi:10.1021/acs.orglett.4c03801]
- Neptunizhulide F: C26H35NO9, 505.2311 Da; SMILES O[C@@H]([C@@H](OC1=O)C/C=C/[C@@H](O)[C@H](O)/C(C)=C\C2=NC(/C=C/C(C)=C\1)=CO2)[C@@H](O)/C=C(C[C@@H](O)CO)/C; structure evidence: Mass spectrometry [doi:10.1021/acs.orglett.4c03801]

References: doi:10.1021/acs.orglett.4c03801